# lysine/arginine leucyltransferase
EC 2.3.2.6
Class: Transferases > Acyltransferases > Aminoacyltransferases
Systematic name: L-leucyl-tRNALeu:[protein] N-terminal L-lysine/L-arginine leucyltransferase
Also called: leucyl, phenylalanine-tRNA-protein transferase; leucyl-phenylalanine-transfer ribonucleate-protein aminoacyltransferase; leucyl-phenylalanine-transfer ribonucleate-protein transferase; L-leucyl-tRNA:protein leucyltransferase; leucyltransferase (misleading); L/FK,R-transferase; aat (gene name); L-leucyl-tRNALeu:protein leucyltransferase

Reaction
  (1) L-leucyl-tRNALeu + N-terminal L-lysyl-[protein] = tRNALeu + N-terminal L-leucyl-L-lysyl-[protein]
  (2) L-leucyl-tRNALeu + N-terminal L-arginyl-[protein] = tRNALeu + N-terminal L-leucyl-L-arginyl-[protein]

Reactions in KEGG
  L-Leucyl-tRNA + Protein <=> tRNA(Leu) + L-Leucyl-protein (R03813)
  L-Leucyl-tRNA + L-Lysyl-protein <=> tRNA(Leu) + L-Leucyl-L-lysyl-protein (R11443)
  L-Leucyl-tRNA + L-Arginyl-protein <=> tRNA(Leu) + L-Leucyl-L-arginyl-protein (R11444)

Substrates
  L-leucyl-tRNA(Leu); N-terminal L-lysyl-[protein]; N-terminal L-arginyl-[protein]

Products
  tRNA(Leu); N-terminal L-leucyl-L-lysyl-[protein]; N-terminal L-leucyl-L-arginyl-[protein]

Comment
  Requires a univalent cation. The enzyme participates in the N-end rule protein degradation pathway in certain bacteria, by attaching the primary destabilizing residue L-leucine to the N-termini of proteins that have an N-terminal L-arginine or L-lysine residue. Once modified, the proteins are recognized by EC 3.4.21.92, the ClpAP/ClpS endopeptidase system. The enzyme also transfers L-phenylalanine in vitro, but this has not been observed in vivo [5]. cf. EC 2.3.2.29, aspartate/glutamate leucyltransferase, and EC 2.3.2.8, arginyltransferase.

Orthologs
  leucyl/phenylalanyl-tRNA---protein transferase (aat, K00684): E. coli aat

History
  EC 2.3.2.6 created 1972, modified 1976, modified 2013, modified 2016

References
  Leibowitz MJ and Soffer RL. A soluble enzyme from Escherichia coli which catalyzes the transfer of leucine and phenylalanine from tRNA to acceptor proteins. Biochem Biophys Res Commun 36:47-53 (1969) PMID:4894363
  Leibowitz MJ and Soffer RL. Enzymatic modification of proteins. 3. Purification and properties of a leucyl, phenylalanyl transfer ribonucleic acid protein transferase from Escherichia coli. J Biol Chem 245:2066-73 (1970) PMID:4909560
  Soffer RL. Peptide acceptors in the leucine, phenylalanine transfer reaction. J Biol Chem 248:8424-8 (1973) PMID:4587124
  Tobias JW et al. The N-end rule in bacteria. Science 254:1374-7 (1991) PMID:1962196
  Shrader TE et al. The N-end rule in Escherichia coli: cloning and analysis of the leucyl, phenylalanyl-tRNA-protein transferase gene aat. J Bacteriol 175:4364-74 (1993) PMID:8331068
  Abramochkin G and Shrader TE. The leucyl/phenylalanyl-tRNA-protein transferase. Overexpression and characterization of substrate recognition, domain structure, and secondary structure. J Biol Chem 270:20621-8 (1995) PMID:7657641
